alpha-methylhistamine
organism not stated, Comparative Toxicogenomics Database, MeSH C069357

Interactions in context:
- alpha-methylhistamine binds to and results in increased activity of HRH3 protein (PMID 15506549, 7976808, 9050021)
